SGTA (Homo sapiens): relations recorded in Comparative Toxicogenomics Database
This database curates links between chemicals and genes. Its gene-to-gene pairs are inferred by rule, often only because both genes are linked to the same chemical, so the cited papers may not show a direct effect.

SGTA has its expression controlled by FGF2 [PMID 37664457].
SGTA has its state changed by OGA.
SGTA is affected by 2,2',4,4'-Tetrabromodiphenyl ether [PMID 31675489]; 2,4,6-tribromophenol [PMID 31675489]; 2,4-dibromophenyl 2,4,6-tribromophenyl ether [PMID 31675489]; 3,3',5,5'-tetrabromobisphenol A [PMID 31675489]; Copper [PMID 24690739]; FR900359 [PMID 37730182]; N(alpha)-methyl-L-tryptophan [PMID 31054353]; aflatoxin B1 [PMID 30157460]; aristolochic acid A [PMID 33212167]; benzo[a]pyrene [PMID 27901495]; benzo[e]pyrene [PMID 30157460]; bisphenol A [PMID 31675489, 37567409]; copper(II) sulfate [PMID 19549813]; cyclosporin A [PMID 25562108]; decabromodiphenyl ether [PMID 31675489]; disulfiram [PMID 24690739]; doxorubicin [PMID 29385562, 29803840]; enzyme inhibitor [PMID 23301498]; ethanol [PMID 29432896]; glycidyl methacrylate [PMID 36641056]; ivermectin [PMID 32959892]; methapyrilene [PMID 30157460]; nickel sulfate [PMID 18651567]; paracetamol [PMID 22230336, 26690555]; perfluorooctanoic acid [PMID 26879310].
SGTA is affected by pinosylvin [PMID 23333577]; sodium arsenite [PMID 33939924]; urethane [PMID 28818685]; valproic acid [PMID 29154799].
SGTA is in a complex with CAPRIN1.